Pathway: Insulin Signaling (part 2 of 2)
Organism: Homo sapiens
SIGNOR pathway: SIGNOR-INSRView

Causal relations, from stimulus to outcome:
- PDPK1 up-regulates AKT (protein family) by phosphorylation.
  Evidence (PMID 21798082; Homo sapiens): Positive feedback involves mtorc2, which phosphorylates akt at serine 473, a phosphorylation required for maximum activation of akt in addition to phosphorylation at threonine 308 by pdk1.
- HRAS (GTPase HRas) up-regulates the activity of JUN by phosphorylation at Ser63 (KNSDLLTsPDVGLLK), Ser73 (VGLLKLAsPELERLI).
  Evidence (PMID 12169099; Mus musculus, NIH-3T3 cell): c-Jun was first shown to be phosphorylated in its transactivation domain (Ser-63 and Ser-73) by ERKs and p54-JNK. This is consistent with other studies which show that PD98059 inhibits up-regulation of c-Jun protein in Ras-transformed NIH-3T3 cells
  Evidence (PMID 1749429; Rattus norvegicus, fibroblast): Expression of oncogenic ha-ras augments transactivation by c-jun and stimulates its phosphorylation. Here we describe the mapping of the ha-ras-responsive phosphorylation sites to serines 63 and 73 of c-jun. Site-directed mutagenesis indicates that phosphorylation of these serines is essential for stimulation of c-jun activity and for cooperation with ha-ras in ocogenic transformation.
- HRAS up-regulates RAF1 by binding.
  Evidence (PMID 21779497; Homo sapiens): The first RAS effector pathway to be identified was the RAF-MEK-ERK pathway. This pathway is an essential, shared element of mitogenic signaling involving tyrosine kinase receptors, leading to a wide range of cellular responses, including growth, differentiation, inflammation, and apoptosis.23 The RAF family of proteins (Raf-1, A-Raf, and B-Raf) is serine/threonine kinases that bind to the effector region of RAS-GTP, thus inducing translocation of the protein to the plasma membrane.
  Evidence (PMID 9020159; Homo sapiens): We have examined whether the other two members of the Raf family, A-Raf and B-Raf, are regulated in a similar way to Raf-1. A-Raf behaves like Raf-1, being weakly activated by oncogenic Ras more strongly activated by oncogenic Src, and these signals synergize to give maximal activation. B-Raf by contrast is strongly activated by oncogenic Ras alone and is not activated by oncogenic Src.
- HRAS up-regulates the activity of PIK3CB by binding.
  Evidence (PMID 21779497; Homo sapiens): Grb2 binds and activates sos, which then activates ras, and this activates p110 independently of p85. it was also described that ras interacts with pi3k in a direct manner.
- GYS1 (Glycogen [starch] synthase, muscle) up-regulates Glycogen_synthesis (phenotype) (indirect).
  Evidence (PMID 14593110; Chlorocebus aethiops, COS cell): Glycogen synthase, a key enzyme in the regulation of glycogen synthesis by insulin, is controlled by multisite phosphorylation.
- PTPN1 (Tyrosine-protein phosphatase non-receptor type 1) down-regulates IRS1 by dephosphorylation.
  Evidence (PMID 10660596; in vitro): Tyrosine dephosphorylation and deactivation of insulin receptor substrate-1 by protein-tyrosine phosphatase 1B. Possible facilitation by the formation of a ternary complex with the Grb2 adaptor protein.
- PTPN1 down-regulates the activity of PTPN1 by dephosphorylation at Tyr153 (SEDIKSYyTVRQLEL), Tyr66 (LHQEDNDyINASLIK), Tyr152 (ISEDIKSyYTVRQLE).
  Evidence (PMID 11506178; in vitro): Tyrosine residues 66, 152 and/or 153 of PTP1B are phosphorylated by the activated insulin receptor and are also necessary for formation of the PTP1B:insulin receptor complex  Furthermore, tyrosine phosphorylation of PTP1B by the insulin receptor tyrosine kinase increases the catalytic activity of PTP1B These results suggest that PTP1B can dephosphorylate itself under in vitro conditions.
- PTPN1 down-regulates the activity of INSR by dephosphorylation at Tyr1189 (RDIYETDyYRKGGKG), Tyr1190 (DIYETDYyRKGGKGL), Tyr1185 (FGMTRDIyETDYYRK).
  Evidence (PMID 22124607; Homo sapiens): Moreover, we reported that TCPTP knockdown in PTP1B deficient MEFS further enhanced IR activation, consistent with the two PTPs acting in a coordinated manner to attenuate insulin signalling . Therefore, the inhibition of PTPs such as PTP1B that attenuate IR activation and signalling might be particularly effective in alleviating insulin resistance. The prototypic family member PTP1B (encoded by PTPN1) dephosphorylates the IR beta subunit Y1162 and Y1163 activation loop autophosphorylation site to attenuate insulin signalling in vivo .
  Evidence (PMID 11579209; Mus musculus, NIH-3T3 cell): Ptp1b is a protein tyrosine phosphatase that negatively regulates insulin sensitivity by dephosphorylating the insulin receptor.
  Evidence (PMID 16582879; Homo sapiens, HEK-293 cell): Binding of insulin to the IR results in autophosphorylation of each beta‐subunit on at least six different tyrosines. This autophosphorylation occurs first on three tyrosines located in the activation loop of the kinase domain (Y1158, 1162 and 1163), resulting in the stabilization of the kinase in an active conformation. Termination of the signal involves inactivation of the IR by dephosphorylation of the three tyrosines of the kinase domain (Tonks, 2003). PTP1B is a protein tyrosine phosphatase located in the endoplasmic reticulum that has an important role in the dephosphorylation of these tyrosines after internalization of the IR
- PTPN1 down-regulates AKT (protein family) by dephosphorylation.
  Evidence (PMID 15632081; Homo sapiens): Whereas insulin-induced phosphatidylinositol 3-kinase/akt signaling was prolonged in both tcptp-/- and ptp1b-/- immortalized mouse embryo fibroblasts (mefs), mitogen-activated protein kinase erk1/2 signaling was elevated only in ptp1b- mefs
- PIK3CB (Phosphatidylinositol 4,5-bisphosphate 3-kinase catalytic subunit beta isoform) down-regulates the activity of GSK3B by phosphorylation at Ser9 (SGRPRTTsFAESCKP).
  Evidence (PMID 23504389; Homo sapiens): In our cultures, both p110alpha and p110beta phosphorylated GSK-3beta at Ser9 confirming previous data. Whereas p110alpha reduced the protein levels of the CDK2-inhibitor p27 Kip1, p110beta phosphorylated and inactivated GSK-3beta.
- PIK3CB down-regulates the activity of PIK3CB by phosphorylation at Ser1070 (TVRKDYRs).
  Evidence (PMID 12502714; in vitro): Autophosphorylation sites of both pi3k isoforms were mapped to c-terminal serine residues of the catalytic p110 subunit (i.e. serine 1070 of p110 beta and serine 1101 of p110 gamma). autophosphorylation of p110 beta On serine 1070 results in down-regulation of the lipid kinase activity of pi3k beta
- PIK3CB up-regulates the quantity of PIP3 (small molecule) by chemical modification.
  Evidence (PMID 21779497; Homo sapiens): The activation of pi3k results in the generation of the second messenger, phosphatidylinositol 3,4,5-triphosphate (pip3) from phosphatidylinositol 4,5-bisphosphate (pip2). In vivo, class i pi3ks primarily generate phosphatidylinositol-3,4,5-trisphosphate (pip3) from phosphatidylinositol- 4,5-bisphosphate (pi-4,5-p2)
- MTOR up-regulates the activity of RPS6KB1 by phosphorylation at Thr412 (NQVFLGFtYVAPSVL), Ser434 (SFEPKIRsPRRFIGS), Ser394 (TRQTPVDsPDDSTLS), Thr390 (DSKFTRQtPVDSPDD); acting in mTORC1.
  Evidence (PMID 23486913; Sus scrofa, parathyroid hormone secreting cell): Collectively, these results indicate that Arg, Leu, and Gln act coordinately to stimulate proliferation of pTr cells through activation of the MTOR-RPS6K-RPS6-EIF4EBP1 signal transduction pathway
  Evidence (PMID 17510057; Mus musculus, NIH-3T3 cell): mTORC1 catalyzes the phosphorylation of eIF4E binding protein-1 (4EBP1, also known as PHAS-I) and p70 S6 kinase 1 (S6K1)Phosphorylation of S6K1 at Thr-389
  Evidence (PMID 12782654; Mus musculus, MEF cell): S6K1 is a positive regulator of protein synthesis, and its activity is induced by mTOR-mediated phosphorylation.
  Evidence (PMID 10579915; Homo sapiens, HEK-293 cell): S6 kinases are under the control of the PI3K relative, mammalian Target Of Rapamycin (mTOR), which may serve an additional function as a checkpoint for amino acid availability.
  Evidence (PMID 11914378; Homo sapiens): Thr229 phosphorylation requires prior phosphorylation of the Ser/Thr-Pro sites in the autoinhibitory domain and Thr389 in the linker domain,[…] Moreover, in vitro mTOR directly phosphorylates Ser371, and this event modulates Thr389phosphorylation by mTOR, compatible with earlier in vivo findings.
  Evidence (PMID 10567431; in vitro): We report here that a mammalian recombinant p70alpha polypeptide, extracted in an inactive form from rapamycin-treated cells, can be directly phosphorylated by the mTOR kinase in vitro predominantly at the rapamycin-sensitive site Thr-412. mTOR-catalyzed p70alpha phosphorylation in vitro is accompanied by a substantial restoration in p70alpha kinase activity toward its physiologic substrate
- MTOR down-regulates the activity of IRS1 by phosphorylation at Ser307 (TRRSRTEsITATSPA), Ser616 (DDGYMPMsPGVAPVP), Ser639 (YMPMSPKsVSAPQQI), Ser636 (SGDYMPMsPKSVSAP), Ser315 (ITATSPAsMVGGKPG), Ser312 (TESITATsPASMVGG).
  Evidence (PMID 11287630; Rattus norvegicus, fibroblast): Mtor induced the serine phosphorylation of irs-1 (ser-636/639), and such phosphorylation was inhibited by rapamycin. These results suggest that tnf impairs insulin signaling through irs-1 by activation of a pi 3-kinase/akt/mtor pathway, which is antagonized by pten
  Evidence (PMID 9335553; Homo sapiens, kidney): These results indicate that activation of protein kinase c stimulates a kinase which can phosphorylate insulin receptor substrate-1 at serine 612, resulting in an inhibition of insulin signaling in the cell these data suggest that: 1) activation of pkctheta contributes to ikk and jnk activation by ffas;2) ikk and jnk mediate pkctheta signals for irs-1 serine phosphorylation and degradation; ser-302 phosphorylation is dependent on pi 3-kinase/mtor, whereas ser-307 depends on c-jun nh2-terminal kinase to inhibit irs1 tyrosine phosphorylation. Ser-636 is located around the pi 3-kinase binding site and, therefore, thought to inhibit pi 3-kinase signaling.
- MTOR up-regulates SGK1 by phosphorylation at Ser422 (AEAFLGFsYAPPTDS); acting in mTORC1, mTORC2.
  Evidence (PMID 18925875; Homo sapiens): Mtorc2 immunoprecipitated from wild-type, but not from mlst8- or rictor-knockout cells, phosphorylated sgk1 at ser(422)
  Evidence (PMID 18570873; Homo sapiens): Mtor phosphorylated sgk1, but not sgk1-s422a, in vitro. Sgk1 phosphorylated p27 in vitro. These data implicate sgk1 as an mtorc1 (mtor-raptor) substrate. mtor may promote g1 progression in part through sgk1 activation
- MTOR down-regulates the activity of EIF4EBP1 by phosphorylation at Thr36 (LPPGDYStTPGGTLF), Ser65 (FLMECRNsPVTKTPP), Thr70 (RNSPVTKtPPRDLPT), Thr45 (PGGTLFStTPGGTRI), Ser83 (PTIPGVTsPSSDEPP), Thr37 (PPGDYSTtPGGTLFS), Thr46 (GGTLFSTtPGGTRII); acting in mTORC1; target in mTORC1.
  Evidence (PMID 9465032; Homo sapiens, HEK-293 cell): Mtorc1 promotes protein synthesis by phosphorylating the eukaryotic initiation factor 4e (eif4e)- binding protein 1 (4e-bp1) and the p70 ribosomal s6 kinase 1 (s6k1). Raft1 phosphorylation of 4e-bp1 on thr-36 and thr-45 blocks its association with the cap-binding protein, eif-4e,in vitro. in response to insulin and nutrients, mtorc1, consisting of mtor, raptor (regulatory-associated protein of mtor), and mlst8, is activated and phosphorylates eukaryotic initiation factor 4e-binding protein (4ebp) and p70 s6 kinase to promote protein synthesis and cell size.
  Evidence (PMID 12747827; Homo sapiens, HEK-293 cell): Here, we show that a functional TOS motif is required for 4E-BP1 to bind to raptor (a recently identified mTOR-interacting protein), for 4E-BP1 to be efficiently phosphorylated in vitro by themTOR/raptor complex, and for 4E-BP1 to be phosphorylated in vivo at all identified mTOR-regulated sites. mTOR/raptor regulated phosphorylation is necessary for 4E-BP's efficient release from the translational initiation factor eIF4E. We find that the TOS motif is absolutely required for efficient phosphorylation of 4E-BP1 at all the identified mTOR-regulated sites, namely, Thr37/46, Ser65, and Thr70 in vivo.
  Evidence (PMID 10942774; Homo sapiens): Mammalian target of rapamycin-dependent phosphorylation of phas-i in four (s/t)p sites detected by phospho-specific antibodies.
  Evidence (PMID 17510057; Homo sapiens, HEK-293 cell, adipocyte): In response to insulin and nutrients, mTORC1, consisting of mTOR, raptor (regulatory-associated protein of mTOR), and mLST8, is activated and phosphorylates eukaryotic initiation factor 4E-binding protein (4EBP) and p70 S6 kinase to promote protein synthesis and cell size.
  Evidence (PMID 20670887; Mus musculus, MEF cell): Specifically as part of mTORC1, mTOR directly phosphorylates the ribo- somal protein S6 kinases (S6K1 and S6K2) and the eukaryotic initiation factor 4E (eIF4E)-binding proteins (4E-BP1 and 4E-BP2), both of which control specific steps in the initiation of cap-dependent translation
  Evidence (PMID 9204908; Homo sapiens): MTOR phosphorylated PHAS-I on serine and threonine residues in vitro, and these modifications inhibited the binding of PHAS-I to eIF-4E.
  Evidence (PMID 10942774; Homo sapiens, HEK-293T cell): PHAS-I in adipocytes and HEK293 cells is phosphorylated in the following five sites, all of which conform to a (S/T)P motif (9, 10): Thr-36, Thr-45, Ser-64, Thr-69, and Ser-82. Thr-45 and Ser-64 flank the eIF4E-binding motif (7, 8), and phosphorylation of either site blocks eIF4E binding in vitro (10, 11). Insulin stimulates the phosphorylation of Thr-36, Thr-45, Ser-64, and Thr-69 in both fat cells and HEK293 cells, and incubating cells with rapamycin decreases the phosphorylation of these sites.Immunoprecipitated epitope-tagged mammalian target of rapamycin (mTOR) phosphorylated Thr-36/45. mTOR also phosphorylated Thr-69 and Ser-64 but only when purified immune complexes were incubated with the activating antibody, mTAb1.
  Evidence (PMID 23486913; Sus scrofa, trophectoderm): These results indicate that arg, leu, and gln act coordinately to stimulate proliferation of ptr cells through activation of the mtor-rps6k-rps6-eif4ebp1 signal transduction pathway. Specifically as part of mtorc1, mtor directly phosphorylates the ribosomal protein s6 kinases (s6k1 and s6k2) and the eukaryotic initiation factor 4e (eif4e)-binding proteins (4e-bp1 and 4e-bp2), both of which control specific steps in the initiation of cap-dependent translation
- MTOR up-regulates the activity of MTOR by phosphorylation at Ser2481 (TVPESIHsFIGDGLV); acting in mTORC2; target in mTORC2.
  Evidence (PMID 10702316; Homo sapiens, T-lymphocyte): We report here the identification of a FRAP autophosphorylation site. This site, Ser-2481, is located in a hydrophobic region near the conserved carboxyl-terminal FRAP tail. We demonstrate that the COOH-terminal tail is required for FRAP kinase activity and for signaling to the translational regulator p70(s6k) (ribosomal subunit S6 kinase).
  Evidence (PMID 20022946; Mus musculus, NIH-3T3 cell): We have found that in HEK293 cells and 3T3-L1 adipocytes, insulin promotes both raptor- and rictor-associated mTOR Ser(P)-2481 in a wortmannin-sensitive manner. Thus, insulin signals via PI3K to promote both mTORC1- and mTORC2-associated mTOR Ser-2481 autophosphorylation.
- MTOR up-regulates the activity of AKT (protein family) by phosphorylation at Ser473 (RPHFPQFsYSASGTA); acting in mTORC2.
  Evidence (PMID 21592956; Homo sapiens, blood platelet): Protein kinase B (PKB, Akt) is a Ser/Thr kinase involved in the regulation of cell survival, proliferation, and metabolism and is activated by dual phosphorylation on Thr(308) in the activation loop and Ser(473) in the hydrophobic motif. It plays a contributory role to platelet function, although little is known about its regulation. In this study, we investigated the role of the mammalian target of rapamycin complex (mTORC)-2 in Akt regulation using the recently identified small molecule ATP competitive mTOR inhibitors PP242 and Torin1.
  Evidence (PMID 15718470; Homo sapiens, HT-29 cell, A-549 cell): The rictor-mtor complex directly phosphorylated akt/pkb on ser473 in vitro and facilitated thr308 phosphorylation by pdk1
- MTOR down-regulates the activity of EIF4E by phosphorylation.
  Evidence (PMID 35697076; Homo sapiens): Mechanistic target of rapamycin complex 1 (mTORC1) phosphorylates and inhibits eukaryotic translation initiation factor 4E (eIF4E)-binding protein 1 (4E-BP1).
- MTOR up-regulates the activity of INSR by phosphorylation.
  Evidence (PMID 26584640; Homo sapiens): Both recombinant mTOR and immunoprecipitated mTORC2 phosphorylate IGF-IR and InsR on Tyr1131/1136 and Tyr1146/1151, respectively. Here we show that mTOR possesses unexpected tyrosine kinase activity and activates IGF-IR and InsR.
- PDX1 (Pancreas/duodenum homeobox protein 1) increases the expression of INS by transcriptional regulation.
  Evidence (PMID 11309388; Mus musculus): In conclusion, Pdx1 confers the expression of pancreatic β-cell-specific genes, such as genes encoding insulin, islet amyloid polypeptide, Glut2, and Nkx6.1.
- PDX1 increases the expression of SLC2A2 by transcriptional regulation.
  Evidence (PMID 11309388; Mus musculus): In conclusion, Pdx1 confers the expression of pancreatic β-cell-specific genes, such as genes encoding insulin, islet amyloid polypeptide, Glut2, and Nkx6.1.
- PTEN (Phosphatidylinositol 3,4,5-trisphosphate 3-phosphatase and dual-specificity protein phosphatase PTEN) down-regulates the activity of RPS6KB1 by dephosphorylation (indirect).
  Evidence (PMID 19436944; Homo sapiens): Expression of WT-PTEN also caused decreased activation of Akt, p70 S6K, and Erk signaling pathways. This may potentially be a result of PTEN inhibition of p70 S6K phosphorylation and may explain the mechanism by which PTEN inhibits proliferation of HSCs.
- PTEN down-regulates the activity of IRS1 by dephosphorylation at Ser307 (TRRSRTEsITATSPA).
  Evidence (PMID 25645159; Mus musculus): In contrast, IRS-1 level were significantly decreased and phosphorylation of IRS-1 at Ser 307 was strongly enhanced by PTEN knockdown, suggesting that both reduction in IRS-1 level and increase in IRS-1 phosphorylation at Ser307 upon HCV infection occurred in a PTEN dependent manner. In contrast, IRS-1 level were significantly decreased and phosphorylation of IRS-1 at Ser-307 was strongly enhanced by PTEN knockdown, suggesting that both reduction in IRS-1 level and increase in IRS-1 phosphorylation at Ser307 upon Hepatitis C virus infection occurred in a PTEN-dependent manner.
- PTEN down-regulates the activity of PIK3CB (indirect).
  Evidence (PMID 18794881; Homo sapiens): The pten tumour suppressor is a lipid and protein phosphatase that inhibits phosphoinositide 3-kinase (pi3k)-dependent by dephosphorylating phosphatidylinositol 3,4,5-trisphosphate (ptdinsp(3)).
- PTEN up-regulates the activity of PTEN by dephosphorylation at Thr382 (DHYRYSDtTDSDPEN), Ser380 (EPDHYRYsDTTDSDP), Thr383 (HYRYSDTtDSDPENE).
  Evidence (PMID 22413754; Homo sapiens): Overall, our results suggest that PTEN autodephosphorylation may be a critical event in this process; thus a major protein substrate for PTEN may be PTEN itself. Various studies have demonstrated that PTEN is itself a phosphoprotein, and that the major sites of phosphorylation are found in an acidic stretch (DHYRYSDTTDSDPENE) near the C-terminus [1]. This prompted us to consider whether PTEN may autodephosphorylate these sites
- PTEN down-regulates the activity of AKT (protein family) (indirect).
  Evidence (PMID 19903340; Homo sapiens, DU-145 cell): PTEN-mediated suppression of the PI3K/AKT pathway is well established, accumulating evidence suggests that nuclear PTEN also plays a critical role in tumor suppression
  Evidence (PMID 20596030; Homo sapiens, leukemia cell): Exposure of eol-1r cells to imatinib failed to dephosphorylate akt, erk and stat5, although pdgfralpha was effectively inactivated. The forced expression of pten negatively regulated these signal pathways and sensitized eol-1r cells to imatinib.
- PTEN down-regulates the quantity of PIP3 (small molecule) by chemical modification.
  Evidence (PMID 11875759; Homo sapiens): PTEN dephosphorylates PI3P, lowering its cellular levels and resulting in the down-regulation of AKT.
- GRB2 (Growth factor receptor-bound protein 2) up-regulates the activity of SOS1 by relocalization.
  Evidence (PMID 10570290; Homo sapiens, U-937 cell; GRB2 associated guanine nucleotide exchange factor Sos activates Ras through the exchange of GDP for GTP): Grb2 binds and activates sos, which then activates ras, and this activates p110 independently of p85.
  Evidence (PMID 8479541; Homo sapiens; GRB2 associated guanine nucleotide exchange factor Sos activates Ras through the exchange of GDP for GTP): Furthermore, our results indicate that the interaction domains of sos1 and grb2 have evolved so as to bind ligands not with maximal strength but with specificities and affinities that maintain cooperativity. Grb2 binds and activates sos, which then activates ras, and this activates p110 independently of p85.
  Evidence (PMID 23452850; Mus musculus, embryonic cell line; GRB2 associated guanine nucleotide exchange factor Sos activates Ras through the exchange of GDP for GTP): Interaction domains of sos1/grb2 are finely tuned for cooperative control of embryonic stem cell fate.
- EIF4EBP1 (Eukaryotic translation initiation factor 4E-binding protein 1) down-regulates the activity of EIF4E by binding.
  Evidence (PMID 23584478; Homo sapiens): The rate-limiting factor for translation is eukaryotic translation initiation factor 4E (eIF4E), which is negatively regulated by eIF4E-binding protein 1 (4E-BP1).
- PIP3 (small molecule) up-regulates the activity of PDPK1 by chemical activation.
  Evidence (PMID 9094314; in vitro): We tested the kinase in the presence of several inositol phospholipids and found that only low micromolar concentrations of the D enantiomers of either phosphatidylinositol 3,4,5-triphosphate (PtdIns(3,4,5)P3) or PtdIns(3,4)P2 were effective in potently activating the kinase, which has been named PtdIns(3,4,5)P3-dependent protein kinase-1 (PDK1)
  Evidence (PMID 19951971; Homo sapiens): PIP3 recruits PDK1 and AKT to the plasma membrane, where PDK1 phosphorylates AKT on Thr308 in the activation loop of the kinase domain.
- PIP3 (small molecule) up-regulates the activity of PDPK1 by relocalization.
  Evidence (PMID 21798082; Homo sapiens): Pip3 acts in turn as a docking site for two kinases, phosphoinositide-dependent kinase 1 (PDK1) and AKT, and the subsequent phosphorylation of AKT at serine 308 by PDK1, leading to AKT activation.
  Evidence (PMID 9637919; Chlorocebus aethiops): In response to PDGF, binding of ptdlns (3,4,5)p3 and/or ptdlns(3,4)p2 to the PH domain of PDK-1 causes its translocation to the plasma membrane where it co-localises with PKB, significantly contributing to the scale of PKB activation.
- PIP3 (small molecule) up-regulates the activity of AKT (protein family) by relocalization.
  Evidence (PMID 23633519; Homo sapiens, prostate gland cancer cell): Akt is a serine-threonine protein kinase that plays important roles in cell growth, proliferation and apoptosis. It is activated after binding to phosphatidylinositol phosphates pips) with phosphate groups at positions 3,4 and 3,4,5 on the inositol ring.
  Evidence (PMID 23119004; Homo sapiens): Binding of IGF to IGF-1R activates PI3K to generate PIP3 which in turn recruits and activates proteins that contain a pleckstrin homology ph) domain, including AKT and PDK1.
- PIP3 (small molecule) up-regulates AKT (protein family) by relocalization.
  Evidence (PMID 8645147; Rattus norvegicus): Activated hyperphosphorylated Akt-1 bound to Ptd Ins(3,4,5)P3 -containing vesicles in a similar manner to the inactive dephosphorylated enzyme
- INS (Insulin) down-regulates the activity of IRS1 (indirect).
  Evidence (PMID 15069075; Rattus norvegicus): The mechanism by which the phosphorylation of ser307 or ser318 inhibits irs-1 tyrosine phosphorylation is not known. Prolonged insulin-stimulation inhibits irs-1 binding to the phosphorylated npey motif in the juxta-membrane region of the irbeta -subunit.
- INS destabilizes IRS1 (indirect).
  Evidence (PMID 17360977; Homo sapiens): Research has focused on insulin receptor substrate (IRS)-1 as a locus for insulin resistance. Tyrosine phosphorylation of IRS-1 initiates insulin signaling, whereas serine/threonine phosphorylation alters the ability of IRS-1 to transduce the insulin signal. Insulin increased the phosphorylation of Ser312, Ser616, Ser636, Ser892, Ser1101, and Ser1223
- INS down-regulates GSK3B (indirect).
  Evidence (PMID 8250835; Homo sapiens, muscle, skeletal muscle): The results suggest that ser-9 phosphorylation underlies the reported gsk3 beta inhibition by insulin and that gsk3 may represent a point of convergence of two major growth-factor-stimulated protein kinase cascades.
- INS up-regulates the activity of INSR by binding.
  Evidence (PMID 16956584; Cricetulus griseus): Insulin binds to the alpha subunit of the insulin receptor (IR) on the cell surface.
  Evidence (PMID 2550426; Homo sapiens): Our previous studies indicated that amino acid residues 240-250 in the cysteine-rich region of the human insulin receptor alpha-subunit constitute a site in which insulin binds.
- INS up-regulates AKT (protein family) (indirect).
  Evidence (PMID 12530968; Mus musculus): The forkhead transcription factor foxo1 is regulated by insulin via akt-dependent phosphorylation and nuclear exclusion.
- INS up-regulates the activity of SLC2A4 (indirect).
  Evidence (PMID 9415393; Homo sapiens, muscle): Studies in adipose cells have demonstrated that insulin stimulates its receptor to phosphorylate tyrosine residues in irs-1, leading to activation of phosphatidylinositol 3-kinase, which plays a necessary role in mediating the translocation of the insulin-responsive glucose transporter glut4 to the cell surface.
- INSR (Insulin receptor) up-regulates the activity of IRS1 by phosphorylation at Tyr612 (TLHTDDGyMPMSPGV), Tyr632 (GRKGSGDyMPMSPKS), Tyr989 (VPSSRGDyMTMQMSC), Tyr896 (EPKSPGEyVNIEFGS), Tyr941 (EETGTEEyMKMDLGP), Tyr465 (GEEELSNyICMGGKG), Tyr1229 (SSEDLSAyASISFQK).
  Evidence (PMID 7651388; Cricetulus griseus, CHO cell): Therefore, during insulin stimulation irs-1 undergoes tyrosine phosphorylation, and a portion of tyrosine phosphorylated irs-1 associated with the insulin receptor. The insulin receptor substrate-1 (irs-1) is rapidly phosphorylated on several tyrosine residues by the activated insulin receptor. Insulin signals are mediated through tyrosine phosphorylation of specific proteins such as insulin receptor substrate 1 (irs-1) and shc by the activated insulin receptor (ir).
  Evidence (PMID 11416002; Rattus norvegicus): All known IRS proteins contain multiple YXXM motifs that upon phosphorylation by activated insulin re- ceptors Tyr(612) and Tyr(632) in human insulin receptor substrate-1 are important for full activation of insulin-stimulated phosphatidylinositol 3-kinase activity and translocation of GLUT4 in adipose cells
  Evidence (PMID 7651388; Rattus norvegicus, adipocyte): All known IRS proteins contain multiple YXXM motifs that upon phosphorylation by activated insulin receptors A previous study using phosphopeptides suggested that tyrosine-phosphorylated YXXM motifs at positions 608 and 939 in rat IRS-1 bind with high affinity to SH2 domains of p85, and motifs at positions 460 and 987 bind with lower affinity (10).
  Evidence (PMID 12220227; Homo sapiens): Here we show that stimulation by insulin of freshly isolated primary adipocytes resulted in the expected rapid tyrosine phosphorylation of the insulin receptor, IRS-1 and IRS-3. Inhibition of PI 3-kinase enhanced the insulin-stimulated phosphorylation of IRS-1 on (i) Tyr(612) and Tyr(941) (p85 binding sites), concomitant with an increased association of the p85 subunit of PI 3-kinase; (ii) Tyr(896) (a Grb2 binding site); and (iii) Tyr(1229) (an SHP-2 binding site), although little or no binding of SHP-2 to IRS-1 was detectable under any conditions.
- INSR down-regulates the activity of PTEN by phosphorylation at Tyr27 (GFDLDLTyIYPNIIA), Tyr174 (TIPSQRRyVYYYSYL).
  Evidence (PMID 23995781; in vitro): Our results show that the kinase region of IRβ subunit physically binds to PTEN and phosphorylates on Y27 and Y174. In the current study, we discovered that IR also downregulates PTEN through tyrosine phosphorylation and suggest that Y27 and 174 are the two key tyrosines.
- INSR up-regulates the activity of PTPN1 by phosphorylation at Tyr66 (LHQEDNDyINASLIK), Tyr153 (SEDIKSYyTVRQLEL), Tyr152 (ISEDIKSyYTVRQLE).
  Evidence (PMID 11506178; in vitro): Tyrosine residues 66, 152 and/or 153 of PTP1B are phosphorylated by the activated insulin receptor and are also necessary for formation of the PTP1B:insulin receptor complex  Furthermore, tyrosine phosphorylation of PTP1B by the insulin receptor tyrosine kinase increases the catalytic activity of PTP1B
- INSR up-regulates the activity of GYS1 (indirect).
  Evidence (PMID 10909964; Homo sapiens, muscle, skeletal muscle): In skeletal muscle, insulin activates glycogen synthase by reducing phosphorylation at both NH2- and COOH-terminal sites of the enzyme and by elevating the levels of glucose-6-phosphate, an allosteric activator of glycogen synthase.
- INSR up-regulates the activity of INSR by phosphorylation at Tyr1190 (DIYETDYyRKGGKGL), Tyr1361 (SYEEHIPyTHMNGGK), Tyr1185 (FGMTRDIyETDYYRK), Tyr1189 (RDIYETDyYRKGGKG), Tyr992 (DGPLGPLyASSNPEY), Tyr1355 (SLGFKRSyEEHIPYT), Tyr999 (YASSNPEyLSASDVF), Tyr1011 (DVFPCSVyVPDEWEV).
  Evidence (PMID 2449432; in vitro): We identified the major autophosphorylation sites in the insulin receptor and correlated their phosphorylation with the phosphotransferase activity of the receptor on synthetic peptides. We conclude that 1) autophosphorylation of the insulin receptor begins by phosphorylation of Tyr-1146 and either Tyr-1150 or Tyr-1151;
  Evidence (PMID 3166375; in vitro): This approach revealed that insulin stimulates autophosphorylation of the insulin-receptor beta-subunit in vitro on at least seven tyrosine residues distributed among three distinct domainsAt least two further tyrosine residues appeared to be phosphorylated after those in domains 2 and 3. These residues probably residue within a domain lying in close proximity to the inner face of the plasma membrane containing tyrosines 953, 960 and 972
- EIF4E (Eukaryotic translation initiation factor 4E) up-regulates Protein_synthesis (phenotype) (indirect).
  Evidence (PMID 15094766; Homo sapiens): A key player in the regulation of translation is the mRNA 5' cap-binding protein eIF4E, which is the rate-limiting member of the eIF4F complex
- AKT (protein family: AKT1, AKT2, AKT3) down-regulates the activity of GSK3B by phosphorylation at Ser9 (SGRPRTTsFAESCKP).
  Evidence (PMID 16293724; Homo sapiens, HEK-293T cell): Free Gbg subunits liberated upon Gas activation,directly stimulate the activity of PI3K and Akt, leading to phosphorylation and inactivation of GSK-3b. Ultimately, these processes result in the stabilization and nuclear translocation of b-catenin, thereby stimulating LEF and b-catenin–dependent gene expression and the aberrant growth of colon cancer cells.
  Evidence (PMID 23552696; Homo sapiens): Active AKT, a common mediator of cell survival signals induced by radiation through multiple intracellular signaling pathways,11, 12 suppresses apoptosis. AKT positively regulates cyclin D1 expression through inactivation of glycogen synthase kinase 3_ (GSK3_). The AKT-mediated phosphorylation of glycogen synthase kinase 3_ on serine9 decreases its kinase activity for Thr286 of cyclin D1, which inhibits the nuclear export and the cytoplasmic proteasomal degradation of cyclin D1
  Evidence (PMID 9373175; Homo sapiens, HEK-293 cell): Evidence that the inhibition of glycogen synthase kinase-3_ by IGF-1 is mediated by PDK1/PKB-induced phosphorylation of Ser-9
- AKT (protein family) down-regulates the activity of FOXO3 by phosphorylation at Ser253 (APRRRAVsMDNSNKY), Thr32 (QSRPRSCtWPLQRPE), Ser315 (DFRSRTNsNASTVSG).
  Evidence (PMID 19188143; Homo sapiens, breast cancer cell, prostate gland cancer cell, leukemia cell, glioblastoma cell): Akt-dependent phosphorylation of foxo3a (thr32, ser253, and ser315 for human foxo3) enhances foxo3a/14?3?3 Interaction and promotes foxo3a nuclear export to the cytoplasm, resulting in the repression of foxo3a transcriptional function
  Evidence (PMID 19188143; Homo sapiens, breast cancer cell, prostate gland cancer cell, leukemia cell, glioblastoma cell): Akt-dependent phosphorylation of foxo3a (thr32, ser253, and ser315 for human foxo3) enhances foxo3a/14-3-3 Interaction and promotes foxo3a nuclear export to the cytoplasm, resulting in the repression of foxo3a transcriptional function
  Evidence (PMID 14981546; Mus musculus): Phosphorylation of Foxo proteins through FLT3-ITD signaling promotes their translocation from the nucleus into the cytoplasm, which requires the presence of conserved Akt phosphorylation sites in Forkhead transcription factors and PI3K activity.
- AKT (protein family) destabilizes FOXO3 by phosphorylation at Ser315 (DFRSRTNsNASTVSG), Ser253 (APRRRAVsMDNSNKY), Thr32 (QSRPRSCtWPLQRPE).
  Evidence (PMID 19951971): AKT phosphorylates FOXO3a at three conserved sites (Thr32, Ser253 and Ser315), therefore creating binding sites for the 14-3-3 chaperone proteins and leading to the active export of FOXO3a to the cytoplasm where it is targeted for proteasomal degradation.
- AKT (protein family) down-regulates RAF1 by phosphorylation at Ser259 (SQRQRSTsTPNVHMV).
  Evidence (PMID 16854453; Homo sapiens, breast cancer cell, prostate gland cancer cell): Akt and protein kinase a (pka) phosphorylate s259 on raf-1 and inhibit its activity.
  Evidence (PMID 10576741; Homo sapiens, myoblast, muscle, myotube): The stage-specific inhibitory action of Akt correlated with its stage-specific ability to form a complex with Raf, suggesting the existence of differentially expressed mediators of an inhibitory Akt-Raf complex.
  Evidence (PMID 14967450; Homo sapiens): Akt negatively regulates the raf and gsk-3 kinases and the cell cycle regulatory transcription factor fkhr.
- AKT (protein family) up-regulates the activity of mTORC1 (complex) by phosphorylation.
  Evidence (PMID 19593385; Mus musculus, 3T3-L1 cell): In examining the requirements for different Akt-mediated phosphorylation sites on TSC2, we find that only TSC2 mutants lacking all five previously identified Akt sites fully block insulin-stimulated mTORC1 signaling in reconstituted Tsc2 null cells, and this mutant also inhibits adipogenesis
  Evidence (PMID 20138985; Homo sapiens, muscle, skeletal muscle, myotube): Pras40 is an insulin-regulated inhibitor of the mtorc1 protein kinase. Insulin stimulates akt/pkb-mediated phosphorylation of pras40, which prevents its inhibition of mtorc1 in cells and in vitro. Phosphorylation of pras40 on thr246 by pkb/akt facilitates efficient phosphorylation of ser183 by mtorc1.
- AKT (protein family) down-regulates GSK3B by phosphorylation.
  Evidence (PMID 28712664): AKT phosphorylates and inhibits GSK3 in addition to many other substrates including TSC2, FOXO proteins, TBC1D4.
- AKT (protein family) acts, with unknown effect, on MTOR by phosphorylation at Thr2446 (NKRSRTRtDSYSAGQ), Ser2448 (RSRTRTDsYSAGQSV).
  Evidence (PMID 10910062; Homo sapiens): AKT phosphorylated mTOR at two COOH-terminal sites (Thr2446 and Ser2448) in vitro, Ser2448 was the major phosphorylation site in insulin-stimulated or -activated AKT-expressing human embryonic kidney cells. These results demonstrate that mTOR is a direct target of the PI3K-AKT signaling pathway in mitogen-stimulated cells, and that the identified AKT phosphorylation sites are nested within a repressor domain that negatively regulates the catalytic activity of mTOR.
- AKT (protein family) up-regulates MTOR (indirect).
  Evidence (PMID 12782654; Homo sapiens, muscle, skeletal muscle): It was shown recently that akt activates mtor through direct phosphorylation of tsc2 the serine/threonine kinase akt is an upstream positive regulator of the mammalian target of rapamycin (mtor). However, the mechanism by which akt activates mtor is not fully understood. The known pathway by which akt activates mtor is via direct phosphorylation and tuberous sclerosis complex 2 (tsc2), which is a negative regulator of mtor.
- AKT (protein family) down-regulates the activity of PTPN1 by phosphorylation at Ser50 (RNRYRDVsPFDHSRI).
  Evidence (PMID 11579209; Mus musculus, NIH-3T3 cell): Phosphorylation of ptp1b at ser(50) by akt impairs its ability to dephosphorylate the insulin receptor.
- AKT (protein family) up-regulates SLC2A4 (indirect).
  Evidence (PMID 9415393; Homo sapiens; Translocation from intracellular compartment to cell surface in muscle and adipose tissue): Akt is not only capable of stimulating the translocation of glut4 to the cell surface. Endogenous akt is likely to play a significant physiological role in insulin-stimulated glucose uptake in insulin targets such as muscle and adipose tissue
  Evidence (PMID 8940145; Homo sapiens; Translocation from intracellular compartment to cell surface in muscle and adipose tissue): The constitutively active Akt induced glucose uptake into adipocytes in the absence of insulin by stimulating translocation of the insulin-responsive glucose transporter 4 to the plasma membrane.
- AKT (protein family) down-regulates the activity of TSC (complex) by phosphorylation.
  Evidence (PMID 19593385; Mus musculus, 3T3-L1 cell): In examining the requirements for different Akt-mediated phosphorylation sites on TSC2, we find that only TSC2 mutants lacking all five previously identified Akt sites fully block insulin-stimulated mTORC1 signaling in reconstituted Tsc2 null cells, and this mutant also inhibits adipogenesis
- TSC (complex: TSC2, TSC1) down-regulates the activity of mTORC1 (complex) (indirect).
  Evidence (PMID 12271141; Homo sapiens, HEK-293 cell, U2-OS cell): These findings strongly implicate the tuberin-hamartin tumor suppressor complex as an inhibitor of mtor
- TSC (complex) down-regulates the activity of MTOR (indirect).
  Evidence (PMID 12271141; Homo sapiens, HEK-293 cell, U2-OS cell): These findings strongly implicate the tuberin-hamartin tumor suppressor complex as an inhibitor of mtor
- TSC (complex) down-regulates the activity of RHEB as a GTPase-activating protein.
  Evidence (PMID 15340059; Homo sapiens): Tsc2 functions as a gap to inhibit rheb activity. Tsc2 displays gap (gtpase-activating protein) activity specifically towards the small g protein rheb and inhibits its ability to stimulate the mtor signaling pathway. It has recently been shown that tsc2 has gtpase-activating protein (gap) activity towards the ras family small gtpase rheb (ras homolog enriched in brain), and tsc1/2 antagonizes the mtor signaling pathway via stimulation of gtp hydrolysis of rheb.
- RHEB (GTP-binding protein Rheb) up-regulates the activity of mTORC1 (complex).
  Evidence (PMID 19222999; Homo sapiens): Recent studies document that Rheb activates mTORC1 via direct, GTP-dependent interaction with the peptidyl-prolyl-cis/trans-isomerase FKBP38, which is proposed to act as an inhibitor of mTORC1.
  Evidence (PMID 19299511; Mus musculus, 3T3-L1 cell): These results suggest that Rheb induces alteration in the binding of 4E-BP1 with mTORC1 to regulate mTORC1 activation.
- RHEB up-regulates the activity of MTOR by binding.
  Evidence (PMID 20006481; Homo sapiens, HEK-293 cell): Rheb stimulates the phosphorylation of mtor and plays an essential role in regulation of s6k and 4ebp1 in response to nutrients and cellular energy status.
  Evidence (PMID 15854902; Homo sapiens, HEK-293 cell): Rheb binds and regulates the mTOR kinase.

Genes: AKT1, AKT1S1, AKT2, AKT3, DEPTOR, EIF4E, EIF4EBP1, FOXO3, GRB2, GSK3B, GYS1, HRAS, INS, INSR, IRS1, JUN, MAP2K1, MAP2K2, MAPK1, MAPK3, MLST8, MTOR, PDPK1, PDX1, PIK3CB, PTEN, PTPN1, RAF1, RHEB, RPS6KB1, RPTOR, SGK1, SLC2A2, SLC2A4, SOS1, SREBF1, TSC1, TSC2